ModelSEED biochemistry: compounds

dGTP_biomass (cpd29832): reaction: dGTP <=> PPi + dGTP_biomass (rxn31139)
dTTP_biomass (cpd29833): reaction: TTP <=> PPi + dTTP_biomass (rxn31141)
4-Trimethylammoniobutanal (cpd29835): synonyms 4-Trimethylammoniobutanal:NAD+ oxidoreductase; reaction: H2O + NAD + 4-Trimethylammoniobutanal <=> NADH + H+ + gamma-butyrobetaine (rxn31371)
Prostaglandin F2alpha (cpd29836): synonyms Prostaglandin F2alpha:NADP+ oxidoreductase; reaction: NADPH + H+ + Dinoprostone <=> NADP + Prostaglandin F2alpha (rxn31369)
Cyanidin (cpd29837): synonyms UDP-glucose:anthocyanidin 3-O-D-glucosyltransferase; reaction: UDP-glucose + Cyanidin <=> UDP + Cyanidin 3-O-glucoside (rxn31375)
Delphinidin (cpd29838): synonyms UDP-glucose:anthocyanidin 3-O-D-glucosyltransferase; reaction: UDP-glucose + Delphinidin <=> UDP + Mirtillin (rxn31376)
Pelargonidin (cpd29839): synonyms UDP-glucose:anthocyanidin 3-O-D-glucosyltransferase; reaction: UDP-glucose + Pelargonidin <=> UDP + Pelargonidin 3-glucoside (rxn31374)
Melibiose (cpd29840): synonyms alpha-D-galactoside galactohydrolase; reaction: H2O + Melibiose <=> D-Glucose + Galactose (rxn31367)
Leucocyanidin (cpd29841): synonyms cis-3,4-Leucopelargonidin:NADP+ 4-oxidoreductase; reaction: NADPH + Taxifolin <=> NADP + Leucocyanidin (rxn31372)
Leucodelphinidin (cpd29842): synonyms cis-3,4-Leucopelargonidin:NADP+ 4-oxidoreductase; reaction: NADPH + H+ + Ampelopsin <=> NADP + Leucodelphinidin (rxn31373)
Naringenin (cpd29843): synonyms cis-3,4-leucopelargonidin:NADP+ 4-oxidoreductase; reaction: NADPH + H+ + Naringenin <=> NADP + Apiforol (rxn31377)
Dihydrokaempferol (cpd29844): synonyms flavanone,NADPH:oxygen oxidoreductase; reaction: NADPH + O2 + Dihydrokaempferol <=> H2O + NADP + Taxifolin (rxn31370)
Naringenin (cpd29845): synonyms flavanone,NADPH:oxygen oxidoreductase; reaction: NADPH + O2 + Naringenin <=> H2O + NADP + Eriodictyol (rxn31368)
Materials (cpd29872): reaction: 5.641 Cl- + 20.461 K+ <=> Materials (rxn31597)
Organic_acids (cpd29874): reaction: 1.515 Oxaloacetate + 0.676 Glyoxalate + 0.746 L-Malate + 1.562 Citrate + 0.555 Oxalate + 1.724 cis-Aconitate <=> Organic_acids (rxn31600)
C00267_biomass (cpd29876): reaction: alpha-D-Glucose <=> C00267_biomass (rxn31608)
C00065_biomass (cpd29877): reaction: L-Seryl-tRNA(Ser) <=> tRNA(Ser) + C00065_biomass (rxn31609)
C00188_biomass (cpd29878): reaction: L-Threonyl-tRNA(Thr) <=> tRNA(Thr) + C00188_biomass (rxn31610)
C00073_biomass (cpd29879): reaction: L-Methionyl-tRNA <=> tRNA(Met) + C00073_biomass (rxn31611)
C00097_biomass (cpd29880): reaction: L-Cysteinyl-tRNA(Cys) <=> tRNA(Cys) + C00097_biomass (rxn31612)
C00183_biomass (cpd29881): reaction: L-Valyl-tRNA(Val) <=> tRNA(Val) + C00183_biomass (rxn31613)
C00123_biomass (cpd29882): reaction: L-Leucyl-tRNA <=> tRNA(Leu) + C00123_biomass (rxn31614)
C00407_biomass (cpd29883): reaction: L-Isoleucyl-tRNA(Ile) <=> tRNA(Ile) + C00407_biomass (rxn31615)
C00064_biomass (cpd29884): reaction: Gln-tRNA(Gln) <=> tRNA(Gln) + C00064_biomass (rxn31616)
C00062_biomass (cpd29885): reaction: L-Arginyl-tRNA <=> tRNA(Arg) + C00062_biomass (rxn31617)
C00148_biomass (cpd29886): reaction: L-Prolyl-tRNA(Pro) <=> tRNA(Pro) + C00148_biomass (rxn31618)
C00089_biomass (cpd29887): reaction: Sucrose <=> C00089_biomass (rxn31619)
C00047_biomass (cpd29888): reaction: L-Lysyl-tRNA <=> tRNA(Lys) + C00047_biomass (rxn31620)
C00135_biomass (cpd29889): reaction: L-Histidyl-tRNA(His) <=> tRNA(His) + C00135_biomass (rxn31621)
C00079_biomass (cpd29890): reaction: L-Phenylalanyl-tRNA(Phe) <=> tRNA(Phe) + C00079_biomass (rxn31622)
C00082_biomass (cpd29891): reaction: L-Tyrosyl-tRNA(Tyr) <=> tRNA(Tyr) + C00082_biomass (rxn31623)
C00078_biomass (cpd29892): reaction: L-Tryptophanyl-tRNA(Trp) <=> tRNA(Trp) + C00078_biomass (rxn31624)
C00152_biomass (cpd29893): reaction: Asn-tRNA(Asn) <=> tRNA(Asn) + C00152_biomass (rxn31625)
C02646_biomass (cpd29894): reaction: p-Coumaryl alcohol <=> C02646_biomass (rxn31626)
C00590_biomass (cpd29895): reaction: Coniferol <=> C00590_biomass (rxn31627)
C02325_biomass (cpd29896): reaction: Sinapyl alcohol <=> C02325_biomass (rxn31628)
C02336_biomass (cpd29897): reaction: beta-D-Fructose <=> C02336_biomass (rxn31629)
C00760_biomass (cpd29898): reaction: Cellulose <=> C00760_biomass (rxn31630)
C00249_biomass (cpd29899): reaction: Palmitate <=> C00249_biomass (rxn31631)
C00131_biomass (cpd29900): reaction: dATP <=> PPi + C00131_biomass (rxn31632)
C00286_biomass (cpd29901): reaction: dGTP <=> PPi + C00286_biomass (rxn31633)
C00458_biomass (cpd29902): reaction: dCTP <=> PPi + C00458_biomass (rxn31634)
C00459_biomass (cpd29903): reaction: TTP <=> PPi + C00459_biomass (rxn31635)
C00002_biomass (cpd29904): reaction: ATP <=> PPi + C00002_biomass (rxn31636)
C00044_biomass (cpd29905): reaction: GTP <=> PPi + C00044_biomass (rxn31637)
C00063_biomass (cpd29906): reaction: CTP <=> PPi + C00063_biomass (rxn31638)
C00075_biomass (cpd29907): reaction: UTP <=> PPi + C00075_biomass (rxn31639)
C00369_biomass (cpd29908): reaction: Starch [inside] <=> C00369_biomass [outside] (rxn31640)
C00181_biomass (cpd29909): reaction: Xylose <=> C00181_biomass (rxn31641)
C00025_biomass (cpd29910): reaction: Glu-tRNA(Gln) <=> tRNA(Gln) + C00025_biomass (rxn31642)
C00041_biomass (cpd29911): reaction: L-Alanyl-tRNA <=> tRNA(Ala) + C00041_biomass (rxn31643)
C00049_biomass (cpd29912): reaction: Asp-tRNA(Asn) <=> tRNA(Asn) + C00049_biomass (rxn31644)
C00037_biomass (cpd29913): reaction: Glycyl-tRNA(Gly) <=> tRNA(Gly) + C00037_biomass (rxn31645)
C00281 (cpd29915): reaction: H2O + Sedoheptulose 1,7-bisphosphate <=> Phosphate + C00281 (rxn31659)
C00709 (cpd29918): reaction: Cyanohydrin <=> HCN + C00709 (rxn31668)
C01318 (cpd29919): reaction: GSH + RX <=> R-S-Glutathione + C01318 (rxn31674)
C05930 (cpd29921): reaction: THF-L-glutamate <=> Tetrahydrofolate + C05930 (rxn31679)
C05461 (cpd29922): reaction: CoA + 3alpha,7alpha-Dihydroxy-5beta-24-oxocholestanoyl-CoA <=> Propionyl-CoA + C05461 (rxn31685)
C05700 (cpd29923): reaction: Selenocysteine + C05700 <=> Acetate + Selenocystathionine (rxn31686)
C05701 (cpd29924): reaction: Selenocysteine + C05701 <=> Succinate + Selenocystathionine (rxn31687)
C06235 (cpd29931): reaction: Phenol + C06235 <=> Phenylphosphate + RH (rxn31707)
C00504_biomass (cpd29933): reaction: Folate <=> C00504_biomass (rxn31737)
C00255_biomass (cpd29934): reaction: Riboflavin <=> C00255_biomass (rxn31738)
C00120_biomass (cpd29935): reaction: BIOT <=> C00120_biomass (rxn31739)
C05306_biomass (cpd29936): reaction: Chlorophyll a <=> C05306_biomass (rxn31740)
C00399_biomass (cpd29937): reaction: Q <=> C00399_biomass (rxn31741)
C00378_biomass (cpd29938): reaction: Thiamin <=> C00378_biomass (rxn31742)
C00153_biomass (cpd29939): reaction: Nicotinamide <=> C00153_biomass (rxn31743)
C00010_biomass (cpd29940): reaction: CoA <=> C00010_biomass (rxn31744)
C07114 (cpd29942): reaction: C07114 [outside] <=> Benzoyl acetate [inside] (rxn33792)
C11348 (cpd29951): reaction: C11348 [outside] <=> (S)-1-Phenylethanol [inside] (rxn32267)
C07118 (cpd29954): reaction: C07118 [outside] <=> Benzoyl acetyl-CoA [inside] (rxn33424)
Extracellualr Acetate (cpd29968): synonyms Acetate; reaction: Extracellualr Acetate [outside] <=> Acetate [inside] (rxn34074)
Mitocondrial Cytidine Diphosphate (cpd29975): synonyms Cytidine Diphosphate; reaction: ATP + Mitocondrial Cytidine Diphosphate <=> ADP + CTP (rxn34036)
Extracellular Carbon Dioxide (cpd29976): synonyms Carbon Dioxide; reaction: Extracellular Carbon Dioxide [outside] <=> CO2 [inside] (rxn34071)
Dexoxy-ADP (cpd29978): reaction: ATP + Dexoxy-ADP <=> ADP + dATP (rxn34061)
Average DNA (cpd29985): 
Extracellular Bicarbonate (cpd29993): synonyms Bicarbonate; reaction: Extracellular Bicarbonate [outside] <=> H2CO3 [inside] (rxn34072)
Mg (cpd29996): reaction: H2O + ATP + Protoporphyrin + Mg <=> ADP + Phosphate + 2 H+ + Mg-protoporphyrin IX (rxn34013)
Extracellular Nitrate (cpd29998): synonyms Nitrate; reaction: Extracellular Nitrate [outside] <=> Nitrate [inside] (rxn34078)
Extracellular Oxygen (cpd29999): synonyms Oxygen; reaction: Extracellular Oxygen [outside] <=> O2 [inside] (rxn34073)
Average RNA (cpd30006): 
Extracellular Sulfate (cpd30009): synonyms Sulfate; reaction: Extracellular Sulfate [outside] <=> Sulfate [inside] (rxn34075)
Sulfoquinovosyldiacyglycerol (cpd30010): reaction: H2O + Glycerol-3-phosphate + UDP-6-sulfoquinovose + 2 d <=> Phosphate + 2 CoA + Sulfoquinovosyldiacyglycerol + Uracil Diphosphate (rxn33924)
ProThio (cpd30017): reaction: 2 H+ + 2-C-methyl-D-erythritol2-4-cyclodiphosphate + ProThio <=> H2O + 1-Hydroxy-2-methyl-2-butenyl 4-diphosphate + ProDS (rxn34021)
ProDS (cpd30018): reaction: 2 H+ + 2-C-methyl-D-erythritol2-4-cyclodiphosphate + ProThio <=> H2O + 1-Hydroxy-2-methyl-2-butenyl 4-diphosphate + ProDS (rxn34021)
lac_D_b (cpd30042): 
photon_b (cpd30043): formula R, charge 0; SMILES *; synonyms Lichtquant; Light; Photon; a photon; foton; gamma; hn; hnu; KEGG C00205; MetaCyc Light; ChEBI 30212; BiGG photon; obsolete
starch300_b (cpd30044): 
G00147 (cpd30050): reaction: Dolichyl phosphate D-mannose + G00147 <=> Dolichyl phosphate + G00148 (rxn34312)
G00157 (cpd30051): reaction: UDP-N-acetylglucosamine + G00157 <=> UDP + G00162 (rxn34313)
G00162 (cpd30052): reaction: UDP-N-acetylglucosamine + G00157 <=> UDP + G00162 (rxn34313)
G00163 (cpd30053): reaction: UDP-N-acetylglucosamine + G00163 <=> UDP + G00164 (rxn34314)
G00164 (cpd30054): reaction: UDP-N-acetylglucosamine + G00163 <=> UDP + G00164 (rxn34314)
G02632 (cpd30055): reaction: H2O + G09660 <=> Sulfate + G02632 (rxn34321)
G09660 (cpd30056): reaction: H2O + G09660 <=> Sulfate + G02632 (rxn34321)
G13044 (cpd30057): reaction: Phosphatidylethanolamine + G00149 <=> 1,2-Diacyl-sn-glycerol + G13044 (rxn34322)
Hyp(4-b1)Ara(2-b1)Ara(2-b1)Ara(2-a1)Gal (cpd30119): reaction: UDP-galactose + Hyp(4-b1)Ara(2-b1)Ara(2-b1)Ara <=> UDP + Hyp(4-b1)Ara(2-b1)Ara(2-b1)Ara(2-a1)Gal (rxn35325)
Hyp(4-b1)Ara(2-b1)Ara(2-a1)Gal(5-b1)MeAra (cpd30122): reaction: S-Adenosyl-L-methionine + Hyp(4-b1)Ara(2-b1)Ara(2-a1)Gal(5-b1)Ara <=> S-Adenosyl-homocysteine + H+ + Hyp(4-b1)Ara(2-b1)Ara(2-a1)Gal(5-b1)MeAra (rxn35332)
Hyp(4-b1)Ara(2-b1)Ara[(2-b1)Ara](3-a1)Gal (cpd30123): reaction: UDP-galactose + Hyp(4-b1)Ara(2-b1)Ara(2-b1)Ara <=> UDP + Hyp(4-b1)Ara(2-b1)Ara[(2-b1)Ara](3-a1)Gal (rxn35331)
Hyp(4-b1)Ara(2-b1)Ara[(2-a1)Gal](3-a1)MeGal (cpd30125): reaction: S-Adenosyl-L-methionine + Hyp(4-b1)Ara(2-b1)Ara[(2-a1)Gal](3-a1)Gal <=> S-Adenosyl-homocysteine + H+ + Hyp(4-b1)Ara(2-b1)Ara[(2-a1)Gal](3-a1)MeGal (rxn35341)
Hyp(4-b1)Ara(2-b1)Ara(2-a1)MeGal (cpd30126): reaction: S-Adenosyl-L-methionine + Hyp(4-b1)Ara(2-b1)Ara(2-a1)Gal <=> S-Adenosyl-homocysteine + H+ + Hyp(4-b1)Ara(2-b1)Ara(2-a1)MeGal (rxn35342)
Hyp(4-b1)Ara(2-a1)Gal (cpd30127): reaction: UDP-galactose + Hyp(4-b1)Ara <=> UDP + Hyp(4-b1)Ara(2-a1)Gal (rxn35321)
Hyp(4-b1)Ara[(2-b1)Ara](3-a1)Gal(2-b1)Ara(2-a1)Gal (cpd30133): reaction: UDP-galactose + Hyp(4-b1)Ara[(2-b1)Ara](3-a1)Gal(2-b1)Ara <=> UDP + Hyp(4-b1)Ara[(2-b1)Ara](3-a1)Gal(2-b1)Ara(2-a1)Gal (rxn35324)
Hyp(4-a1)Gal (cpd30134): reaction: UDP-galactose + trans-4-Hydroxy-L-proline <=> UDP + Hyp(4-a1)Gal (rxn35333)
Asn(-b1)GlcNAc(4-b1)GlcNAc(4-b1)Man[(6-a1)Man[(6-a1)Man(2-a1)Man](3-a1)Man](3-a1)Man[(6-a1)Man](2-a1)Man(2-a1)Man (cpd30169): reaction: GDP-mannose + Asn(-b1)GlcNAc(4-b1)GlcNAc(4-b1)Man[(6-a1)Man[(6-a1)Man(2-a1)Man](3-a1)Man](3-a1)Man(2-a1)Man(2-a1)Man <=> GDP + H+ + Asn(-b1)GlcNAc(4-b1)GlcNAc(4-b1)Man[(6-a1)Man[(6-a1)Man(2-a1)Man](3-a1)Man](3-a1)Man[(6-a1)Man](2-a1)Man(2-a1)Man (rxn35248)
Asn(-b1)GlcNAc(4-b1)GlcNAc(4-b1)Man[(6-a1)Man](3-a1)Man (cpd30172): reaction: 2 H2O + Asn(-b1)GlcNAc(4-b1)GlcNAc(4-b1)Man[(6-a1)Man[(6-a1)Man](3-a1)Man](3-a1)Man <=> 2 D-Mannose + Asn(-b1)GlcNAc(4-b1)GlcNAc(4-b1)Man[(6-a1)Man](3-a1)Man (rxn35308)